The tyrosine metabolism pathway where the differentially expressed genes of lung cancer were annotated
SubpathwayMiner: a software package for flexible identification of pathways. Chunquan Li, et al. Nucleic Acids Res. 2009 Oct;37(19):e131-e131. PMC2770656, F4

The tyrosine metabolism pathway where the differentially expressed genes of lung cancer were annotated. The enzymes identified in all genes of Homo sapiens were colored green. The enzymes identified in the submitted genes were colored red. The results show that these genes were mostly concentrated in local areas of the pathway such as the right-bottom part of the figure.

Possible Homo sapiens genes, matched automatically to the figure's text: DDT, H1-4, AA1
